GNAI2 (Homo sapiens): relations recorded in NCI Pathway Interaction Database
These relations were computed from reaction records, so a cited paper may support only one of the underlying steps.

GNAI2 catalyses a step that follows the step catalysed by AGT [PMID 1883394, 8125934, 9846481, 10677043, 11287959, 11355880 and 11 more]; PTP4A3 [PMID 1883394, 8125934, 9846481, 10677043, 11287959, 11355880 and 11 more].